# 2,3-dihydroxybenzoate carboxy-lyase
KEGG reaction R00821

Equation:
2,3-Dihydroxybenzoate <=> Catechol + CO2

Compounds:
* CO2 (C00011, CO2)
* Catechol (C00090, C6H6O2)
* 2,3-Dihydroxybenzoate (C00196, C7H6O4)

Substrate-product pairs:
* Catechol / 2,3-Dihydroxybenzoate (RC00390)

Pathways:
* Benzoate degradation (map00362)
* Aminobenzoate degradation (map00627)
* Microbial metabolism in diverse environments (map01120)

Enzymes:
* o-pyrocatechuate decarboxylase (EC 4.1.1.46)

Orthologs:
* 2,3-dihydroxybenzoate decarboxylase (DHBD, K14333)

Cross-references:
* RHEA: 21495
